MNXR119295: reaction in the MetaNetX namespace

Reaction: S-adenosyl-L-homocysteine + a cis-delta19-37-methoxy-38-methyl-C57:1-[acp] + H(+) = S-adenosyl-L-methionine + a cis-delta19-37-hydroxy-38-methyl-C57:1-[acp]
Mass and charge balanced.
Compounds:
- S-adenosyl-L-homocysteine (MNXM1102167; chebi:57856), C14H20N6O5S, charge 0, SMILES NC1=NC=NC2=C1N=CN2[C@@H]1O[C@H](CSCC[C@H]([NH3+])C(=O)[O-])[C@@H](O)[C@H]1O
- a cis-delta19-37-methoxy-38-methyl-C57:1-[acp] (MNXM147969; metacycM:cis-D19-37-MOH-38-Me-C57-1-ACPs), C72H137N3O10PS*2, charge -1, SMILES [*]N[C@@H](COP(=O)([O-])OCC(C)(C)[C@@H](O)C(=O)NCCC(=O)NCCSC(=O)CCCCCCCCCCCCCCCCC/C=C\CCCCCCCCCCCCCCCCC(OC)C(C)CCCCCCCCCCCCCCCCCC)C([*])=O
- H(+) (MNXM1; mnx:PROTON), H, charge 1, SMILES [H+]
- S-adenosyl-L-methionine (MNXM1363767; chebi:59789), C15H23N6O5S, charge 1, SMILES C[S+](CC[C@H]([NH3+])C(=O)[O-])C[C@H]1O[C@@H](N2C=NC3=C2N=CN=C3N)[C@H](O)[C@@H]1O
- a cis-delta19-37-hydroxy-38-methyl-C57:1-[acp] (MNXM8435; metacycM:cis-D19-37-OH-38-Me-C57-1-ACPs), C71H135N3O10PS*2, charge -1, SMILES [*]N[C@@H](COP(=O)([O-])OCC(C)(C)[C@@H](O)C(=O)NCCC(=O)NCCSC(=O)CCCCCCCCCCCCCCCCC/C=C\CCCCCCCCCCCCCCCCC(O)C(C)CCCCCCCCCCCCCCCCCC)C([*])=O
EC numbers: 2.1.1

The same reaction in each source database:
- MetaCyc RXN-15340: S-adenosyl-L-methionine + a cis-delta19-37-hydroxy-38-methyl-C57:1-[acp] => a cis-delta19-37-methoxy-38-methyl-C57:1-[acp] + S-adenosyl-L-homocysteine + H+
- ModelSEED rxn44782: S-Adenosyl-L-methionine + a cis-delta19-37-hydroxy-38-methyl-C57:1-[acp] = S-Adenosyl-homocysteine + H+ + a cis-delta19-37-methoxy-38-methyl-C57:1-[acp]
